Organism: Pseudomonas aeruginosa (strain ATCC 15692 / DSM 22644 / CIP 104116 / JCM 14847 / LMG 12228 / 1C / PRS 101 / PAO1)

Member: Phenazine biosynthesis protein PhzA1, gene phzA1 (PA4210), UniProt Q9HWH1
  Function: Involved in the biosynthesis of the antibiotic phenazine, a nitrogen-containing heterocyclic molecule. PhzA1 (operon phzA1B1C1E1F1G1) has a role in the biosynthesis of the phenazine during planktonic growth.
  Evidence for the pathway: curator inference (PMID:11591691)
Member: Phenazine biosynthesis protein PhzA2, gene phzA2 (PA1899), UniProt Q9I2J9
  Function: Involved in the biosynthesis of the antibiotic phenazine, a nitrogen-containing heterocyclic molecule having important roles in virulence, competition and biological control. PhzA2 (operon phzA2B2C2E2F2G2) has a role in the biosynthesis of the phenazine during both planktonic growth and biofilm development, and in host infection during biofilm development.
  Evidence for the pathway: curator inference (PMID:11591691)
Member: Phenazine biosynthesis protein PhzB1, gene phzB1 (PA4211), UniProt O69753
  Function: Involved in the biosynthesis of the antibiotic phenazine, a nitrogen-containing heterocyclic molecule. PhzB1 (operon phzA1B1C1E1F1G1) has a role in the biosynthesis of the phenazine during planktonic growth.
  Evidence for the pathway: curator inference (PMID:11591691)
Member: Phenazine biosynthesis protein PhzB2, gene phzB2 (PA1900), UniProt Q9S508
  Function: Involved in the biosynthesis of the antibiotic phenazine, a nitrogen-containing heterocyclic molecule having important roles in virulence, competition and biological control. PhzB2 (operon phzA2B2C2E2F2G2) has a role in the biosynthesis of the phenazine during both planktonic growth and biofilm development, and in host infection during biofilm development.
  Evidence for the pathway: curator inference (PMID:11591691)
Member: Phenazine biosynthesis protein PhzD1, gene phzD1 (PA4213), UniProt P0DPB9, EC 3.3.2.15
  (2S)-2-amino-4-deoxychorismate + H2O = (5S,6S)-6-amino-5-hydroxycyclohexa-1,3-diene-1-carboxyate + pyruvate [RHEA:49456] PMID:12741825
  Function: Involved in the biosynthesis of the antibiotic phenazine, a nitrogen-containing heterocyclic molecule. PhzD1 (operon phzA1B1C1E1F1G1) has a role in the biosynthesis of the phenazine during planktonic growth (PubMed:23129634). Catalyzes the hydrolysis of the vinyl ether functional group of 2-amino-2-deoxyisochorismate (ADIC), yielding pyruvate and trans-2,3-dihydro-3-hydroxyanthranilic acid (DHHA) (PubMed:12741825, PubMed:23129634). Also able to act on isochorismate, chorismate and 4-amino-4-deoxychorismate (ADC) as substrates (PubMed:12741825).
  Evidence for the pathway: curator inference (PMID:11591691)
Member: Phenazine biosynthesis protein PhzD2, gene phzD2 (PA1902), UniProt P0DPC1, EC 3.3.2.15
  (2S)-2-amino-4-deoxychorismate + H2O = (5S,6S)-6-amino-5-hydroxycyclohexa-1,3-diene-1-carboxyate + pyruvate [RHEA:49456] PMID:12741825
  Function: Involved in the biosynthesis of the antibiotic phenazine, a nitrogen-containing heterocyclic molecule having important roles in virulence, competition and biological control. PhzD2 (operon phzA2B2C2E2F2G2) has a role in the biosynthesis of the phenazine during both planktonic growth and biofilm development, and in host infection during biofilm development (PubMed:23129634). Catalyzes the hydrolysis of the vinyl ether functional group of 2-amino-2-deoxyisochorismate (ADIC), yielding pyruvate and trans-2,3-dihydro-3-hydroxyanthranilic acid (DHHA) (PubMed:12741825, PubMed:23129634). Also able to act on isochorismate, chorismate and 4-amino-4-deoxychorismate (ADC) as substrates (PubMed:12741825).
  Evidence for the pathway: curator inference (PMID:11591691)

Pathway: phenazine biosynthesis (antibiotic biosynthesis) in Pseudomonas aeruginosa (strain ATCC 15692 / DSM 22644 / CIP 104116 / JCM 14847 / LMG 12228 / 1C / PRS 101 / PAO1).
